Relations of Saccharomyces cerevisiae organic halide in KEGG, through Pathway Commons
These relations were computed from reaction records, so a cited paper may support only one of the underlying steps.

organic halide is used to produce S-substitued glutathione; halide anion.
organic halide reacts with glutathione.